Reaction: O-phospho-L-serine + L-homoserine = O-phospho-L-homoserine + L-serine
Mass and charge balanced.
Compounds:
- O-phospho-L-serine (MNXM1094062; chebi:57524), C3H6NO6P, charge -2, SMILES [NH3+][C@@H](COP(=O)([O-])[O-])C(=O)[O-]
- L-homoserine (MNXM353; chebi:57476), C4H9NO3, charge 0, SMILES [NH3+][C@@H](CCO)C(=O)[O-]
- O-phospho-L-homoserine (MNXM1334; chebi:57590), C4H8NO6P, charge -2, SMILES [NH3+][C@@H](CCOP(=O)([O-])[O-])C(=O)[O-]
- L-serine (MNXM737787; chebi:33384), C3H7NO3, charge 0, SMILES [NH3+][C@@H](CO)C(=O)[O-]

The same reaction in each source database:
- BiGG: O-Phospho-L-homoserine + L-Serine = L-Homoserine + O-Phospho-L-serine

Names: Phosphoserine:homoserine phosphotransferase

Source identifiers: BiGG STPT1
MetaNetX MNXR104599
